L-methionine biosynthesis via de novo pathway in Yersinia pseudotuberculosis serotype O:1b (strain IP 31758)

Class: Amino-acid biosynthesis

Sub-pathway: L-methionine from L-homocysteine (MetE route)
Step 1 of 1: 5-methyltetrahydropteroyltriglutamate--homocysteine methyltransferase, gene metE (YpsIP31758_0264), UniProt A7FDD3, EC 2.1.1.14
  5-methyltetrahydropteroyltri-L-glutamate + L-homocysteine = tetrahydropteroyltri-L-glutamate + L-methionine [RHEA:21196]
  Cofactors: Zn(2+)
  Evidence for the pathway: by sequence model

Sub-pathway: O-succinyl-L-homoserine from L-homoserine
Step 1 of 1: Homoserine O-succinyltransferase, gene metAS (YpsIP31758_0292), UniProt A7FDF8, EC 2.3.1.46
  L-homoserine + succinyl-CoA = O-succinyl-L-homoserine + CoA [RHEA:22008]
  Location: Cytoplasm
  Evidence for the pathway: by sequence model
